An enzyme

Reaction
prenyl diphosphate + 2 isopentenyl diphosphate = 2 diphosphate + (2Z,6Z)-farnesyl diphosphate
(1a) prenyl diphosphate + isopentenyl diphosphate = diphosphate + neryl diphosphate
(1b) neryl diphosphate + isopentenyl diphosphate = diphosphate + (2Z,6Z)-farnesyl diphosphate

Reactions in KEGG
Dimethylallyl diphosphate + Isopentenyl diphosphate <=> Diphosphate + Neryl diphosphate (R01659)
Neryl diphosphate + Isopentenyl diphosphate <=> Diphosphate + 2-cis,6-cis-Farnesyl diphosphate (R12638)
Dimethylallyl diphosphate + 2 Isopentenyl diphosphate <=> 2 Diphosphate + 2-cis,6-cis-Farnesyl diphosphate (R09633)

Substrates
prenyl diphosphate; isopentenyl diphosphate; neryl diphosphate

Products
diphosphate; (2Z,6Z)-farnesyl diphosphate; neryl diphosphate

Pathways
Terpenoid backbone biosynthesis (map00900)
Biosynthesis of secondary metabolites (map01110)

The enzyme described above: (2Z,6Z)-farnesyl diphosphate synthase
EC 2.5.1.92
Class: Transferases > Transferring alkyl or aryl groups, other than methyl groups > Transferring alkyl or aryl groups, other than methyl groups (only sub-subclass identified to date)
Systematic name: prenyl-diphosphate:isopentenyl-diphosphate cistransferase (adding 2 isopentenyl units)
Also called: cis,cis-farnesyl diphosphate synthase; Z,Z-FPP synthase; zFPS; Z,Z-farnesyl pyrophosphate synthase; dimethylallyl-diphosphate:isopentenyl-diphosphate cistransferase (adding 2 isopentenyl units)

Comment
This enzyme, originally characterized from wild tomato, specifically forms (2Z,6Z)-farnesyl diphosphate via neryl diphosphate and isopentenyl diphosphate. In wild tomato it is involved in the biosynthesis of several sesquiterpenes. See also EC 2.5.1.68 [(2Z,6E)-farnesyl diphosphate synthase] and EC 2.5.1.10 [(2E,6E)-farnesyl diphosphate synthase].

Orthologs
(2Z,6Z)-farnesyl diphosphate synthase (ZFPS, K15887)

History
EC 2.5.1.92 created 2010, modified 2011

References
Sallaud C et al. A novel pathway for sesquiterpene biosynthesis from Z,Z-farnesyl pyrophosphate in the wild tomato Solanum habrochaites. Plant Cell 21:301-17 (2009) PMID:19155349
